A drug

Properties:
- Formula: C20H21N7O7. Ca
- Exact mass: 511.1128
- Mol weight: 511.50

Efficacy:
- Antidote (antifolate), Antineoplastic (enhancer)

Diseases:
- Osteosarcoma
- Colorectal cancer

This drug is Levoleucovorin calcium (USAN).
KEGG drug D04715
Also called: Calcium levofolinate (INN); Levofolinate calcium (JAN); Fusilev (TN)

Classification:
- Anatomical Therapeutic Chemical (ATC) classification > V VARIOUS > V03 ALL OTHER THERAPEUTIC PRODUCTS > V03A ALL OTHER THERAPEUTIC PRODUCTS > V03AF Detoxifying agents for antineoplastic treatment > V03AF04 Calcium levofolinate
- USP drug classification > Antineoplastics > Antineoplastic Adjuncts/Mitigators > Levoleucovorin
- USP drug classification > Antineoplastics > Antineoplastics, Other > Antineoplastics, Miscellaneous > Levoleucovorin

Comment:
- Tetrahydrofolic acid derivative
- ATC code: V03AF04
- Chemical structure group: DG03003
- Product (DG03003): D04715<US> D11394<US> D11555<JP/US>

Cross-references:
- CAS: 80433-71-2
- PubChem: 47206540
- LigandBox: D04715
- NIKKAJI: J523.873K
